MNXR172502: reaction in the MetaNetX namespace

Reaction: KPR (MNXM1099959) + (R)-pantoate (MNXM593) = Enzyme-ligand complex (MNXM162296)
Not balanced or not checked.
Compounds:
- KPR (MNXM1099959; sabiorkM:30531)
- (R)-pantoate (MNXM593; chebi:15980), C6H11O4, charge -1, SMILES CC(C)(CO)[C@@H](O)C(=O)[O-]
- Enzyme-ligand complex (MNXM162296; sabiorkM:29030)

The same reaction in each source database:
- SABIO-RK 14666: (R)-Pantoate + KPR = Enzyme-ligand complex
